A human gene variant entry

Variations:
* mutations; OmimVar: 142409

Networks:
* Calcium signaling (nt06528)

Diseases:
* Deafness, autosomal recessive (H00605)

Name of this variant: HGF mutation
KEGG variant 3082v2, Homo sapiens
Type: Loss of function
Gene: HGF  hepatocyte growth factor isoform 1 preproprotein

References:
* Schultz JM et al. Noncoding mutations of HGF are associated with nonsyndromic hearing loss, DFNB39. Am J Hum Genet 85:25-39 (2009) PMID:19576567
